Compound: Diisooctyl phthalate
KEGG compound C14577

Properties
* Formula: C24H38O4
* Exact mass: 390.2770
* Mol weight: 390.56

Cross-references
* CAS: 27554-26-3
* PubChem: 17395577
* NIKKAJI: J60.496H
